MMP3 (matrix metallopeptidase 3 (stromelysin 1, progelatinase))
Signalling relations curated in SPIKE. Organism: Homo sapiens.

Member of: MMPs (family)
Upstream: MIR204 inhibits (-) MMP3. Real-Time RT-PCR [Lee 2010, PMID 20369013]
Interacts with: TIMP1 [PMID 12834347]